Compound: Ceftiofur sodium
KEGG compound C13143

## Properties
* Formula: C19H16N5O7S3. Na
* Exact mass: 545.0110
* Mol weight: 545.55

## Comment
* Same as: D01682

## Cross-references
* CAS: 104010-37-9
* PubChem: 585207
* ChEBI: 31383
* NIKKAJI: J627.931G
